Organism: Corynebacterium diphtheriae NCTC 13129
Source: RegPrecise 3
Regulator type: Transcription factor
Regulation mode: repressor
Size: 10 genes in 6 operons
Method: comparative genomics reconstruction; positions are relative to the first gene's start codon

Regulated operons:
Operon cmra
  Site: TAATGAAAATAATTACCGATA at -2 (score 5.3)
  cmra (DIP2325): putative surface-anchored protein
Operon adhA
  Site: TATTGAAAATAGGTACCATTA at -37 (score 5.5)
  adhA (DIP2114): Zn-dependent alcohol dehydrogenase( EC:1.1.1.1 )
Operon DIP0442-sapD
  Site: TATTGGTTATCTTTTTCATTT at -84 (score 5)
  DIP0442: Putative membrane protein
  sapD (DIP0443): putative surface-anchored protein
Operon troA-DIP0439-DIP0440-DIP0441
  Site: TAATGAAAATGATTGTGATGT at -69 (score 4.9)
  troA (DIP0438): Zinc ABC transporter, periplasmic-binding protein ZnuA
  DIP0439: Putative membrane protein
  DIP0440: putative ABC transport system, ATP-binding protein
  DIP0441: putative ABC transport system, permease protein
Operon yciC
  Site: AAGTGAAAACGGTATCCATTA at -25 (score 5.1)
  yciC (DIP1486): Putative metal chaperone, involved in Zn homeostasis, GTPase of COG0523 family
Operon sapD
  Sites: AATTGACATCGGATTCCAATA at -68 (score 5.2); AATTGCAAATCTAAATCAATA at -30 (score 4.4)
  sapD (DIP1724): putative surface-anchored protein

Regulon: Zur regulon
Biological process: Zinc homeostasis
Effector: Zinc ion, (Zn2+)
Regulator family: FUR
Regulator locus tag: DIP1710
Regulog: Zur - Corynebacteriaceae
